THAP3 (Homo sapiens): relations recorded in Comparative Toxicogenomics Database
Gene-to-gene relations here were derived automatically, often by joining two papers through a shared chemical. They need not mean that one gene acts on the other.

THAP3 has its expression controlled by INS [PMID 28628672].
THAP3 is affected by 3-isobutyl-1-methyl-7H-xanthine [PMID 28628672]; 4,4'-sulfonyldiphenol [PMID 28628672]; Arsenic [PMID 25304211]; CGP 52608 [PMID 28238834]; N(alpha)-methyl-L-tryptophan [PMID 31054353]; acrylamide [PMID 32763439]; aristolochic acid A [PMID 33212167]; benzo[a]pyrene [PMID 27901495]; bisphenol A [PMID 28628672]; cadmium atom [PMID 35301059]; caffeine [PMID 35688186]; copper(II) sulfate [PMID 19549813]; dexamethasone [PMID 28628672]; indometacin [PMID 28628672]; sodium arsenite [PMID 25879800]; urethane [PMID 28818685]; valproic acid [PMID 23179753].
THAP3 is in a complex with RORA.